# 3-hydroxy-2-methylquinolin-4-one 2,4-dioxygenase
KEGG ortholog K21821
Symbol: hod
EC: 1.13.11.48

Functional classification
- KEGG Orthology (KO) > Not Included in Pathway or Brite > Unclassified: metabolism > Enzymes with EC numbers
- Enzymes > 1. Oxidoreductases > 1.13  Acting on single donors with incorporation of molecular oxygen (oxygenases) > 1.13.11  With incorporation of two atoms of oxygen > 1.13.11.48  3-hydroxy-2-methylquinolin-4-one 2,4-dioxygenase

Cross-references
- COG: COG0596
- GO: 0050586

References
- Fischer F et al. Bacterial 2,4-dioxygenases: new members of the alpha/beta hydrolase-fold superfamily of enzymes functionally related to serine hydrolases. J Bacteriol 181:5725-33 (1999) doi:10.1128/JB.181.18.5725-5733.1999
